Pyridoxal 5'-phosphate salvage in Burkholderia pseudomallei (strain K96243)

Class: Cofactor metabolism

Sub-pathway: pyridoxal 5'-phosphate from pyridoxal
Step 1 of 1: Pyridoxal kinase PdxY, gene pdxY (BPSL2402), UniProt Q63SC2, EC 2.7.1.35
  pyridoxal + ATP = pyridoxal 5'-phosphate + ADP + H(+) [RHEA:10224]
  Cofactors: Mg(2+)
  Function: Pyridoxal kinase involved in the salvage pathway of pyridoxal 5'-phosphate (PLP). Catalyzes the phosphorylation of pyridoxal to PLP.
  Evidence for the pathway: by sequence model

Sub-pathway: pyridoxal 5'-phosphate from pyridoxamine 5'-phosphate
Step 1 of 1: Pyridoxine/pyridoxamine 5'-phosphate oxidase, gene pdxH (BPSL0854), UniProt Q63WN7, EC 1.4.3.5
  pyridoxamine 5'-phosphate + O2 + H2O = pyridoxal 5'-phosphate + H2O2 + NH4(+) [RHEA:15817]
  pyridoxine 5'-phosphate + O2 = pyridoxal 5'-phosphate + H2O2 [RHEA:15149]
  Cofactors: FMN
  Function: Catalyzes the oxidation of either pyridoxine 5'-phosphate (PNP) or pyridoxamine 5'-phosphate (PMP) into pyridoxal 5'-phosphate (PLP).
  Evidence for the pathway: by sequence model

Sub-pathway: pyridoxal 5'-phosphate from pyridoxine 5'-phosphate
Step 1 of 1: Pyridoxine/pyridoxamine 5'-phosphate oxidase, gene pdxH (BPSL0854), UniProt Q63WN7, EC 1.4.3.5
  pyridoxamine 5'-phosphate + O2 + H2O = pyridoxal 5'-phosphate + H2O2 + NH4(+) [RHEA:15817]
  pyridoxine 5'-phosphate + O2 = pyridoxal 5'-phosphate + H2O2 [RHEA:15149]
  Cofactors: FMN
  Evidence for the pathway: by sequence model
